Phospholipase C (gene PLC, UniProt P0C216, HMDBP12109); also called PLC, Alpha-toxin, Hemolysin, Lecithinase, Phosphatidylcholine cholinephosphohydrolase

Organism: Clostridium perfringens str. 13
EC: 3.1.4.3
Specific function: Bacterial hemolysins are exotoxins that attack blood cell membranes and cause cell rupture. Constitutes an essential virulence factor in gas gangrene. Binds to eukaryotic membranes where it hydrolyzes both phosphatidylcholine and sphingomyelin. The diacylglycerol produced can activate both the arachidonic acid pathway, leading to modulation of the inflammatory response cascade and thrombosis, and protein kinase C, leading to activation of eukaryotic phospholipases and further membrane damage. Acts on human and mouse erythrocytes, but not on rabbit or horse erythrocytes.
Domains: PLAT (PF01477), Zn_dep_PLPC (PF00882)

Associated metabolites
Diacylglycerol

Pathways
Biosynthesis of secondary metabolites (map01110); Glycerophospholipid metabolism (map00564); Inositol phosphate metabolism (map00562); Quorum sensing (map02024)

Gene Ontology
Biological process: hemolysis in other organism; pathogenesis
Cellular component: extracellular region
Molecular function: toxin activity; phosphatidylcholine phospholipase C activity; calcium-dependent phospholipase C activity; zinc ion binding

References
PMID 11792842, PMID 2560137, PMID 8423073, PMID 8522524, PMID 8581165, PMID 8709860